Pathway figure: Nrf2 in Pulmonary Fibrosis: Molecular Mechanisms and Treatment Approaches
Paper: The Role of Nrf2 in Pulmonary Fibrosis: Molecular Mechanisms and Treatment Approaches. Yu Wang, et al. Antioxidants (Basel). 2022 Sep;11(9):1685. PMC9495339, F4
Candidate Mus musculus genes, from OCR of the figure and alias matching: Tab1, 106821731, Tnf

Caption: Nrf2/HO−1 pathway and TLRs/NF-κB pathway. In canonical TLRs/NF-κB signaling, TLRs activate TAK1-TAB1 kinase complex, resulting in IKK complex-meditated release of NF-κB dimers and phosphorylation of IκB. Phosphorylated IκB frees NF-κB dimers and permits NF-κB dimers translocated into the nucleus. However, activation of Nrf2 can inhibit IκB phosphorylation in the canonical NF-κB pathway, thereby reducing the nuclear accumulation of NF-κB dimers and inhibiting its downstream immune response genes expression, such as IL-6, TNF-α, IL-1β, iNOS, and COX-2. Moreover, elevated expression of HO−1 mediated by Nrf2 also demonstrated significant anti-inflammatory and inhibition of apoptosis effects in the progression of PF.
